A drug

## Properties
  Formula: C6504H10028N1744O2018S46
  Exact mass: 146324.2835
  Mol weight: 146414.77
  Type: Peptide Monoclonal antibody
  Sequence: (Heavy chain) EVQLVESGGG LVQPGGSLRL SCAASGFSFS DFAMSWVRQA PGKGLEWVAT IGRVAFHTYY PDSMKGRFTI SRDNSKNTLY LQMNSLRAED TAVYYCARHR GFDVGHFDFW GQGTLVTVSS ASTKGPSVFP LAPSSKSTSG GTAALGCLVK DYFPEPVTVS WNSGALTSGV HTFPAVLQSS GLYSLSSVVT VPSSSLGTQT YICNVNHKPS NTKVDKKVEP KSCDKTHTCP PCPAPELLGG PSVFLFPPKP KDTLMISRTP EVTCVVVDVS HEDPEVKFNW YVDGVEVHNA KTKPREEQYN STYRVVSVLT VLHQDWLNGK EYKCKVSNKA LPAPIEKTIS KAKGQPREPQ VYTLPPSREE MTKNQVSLTC LVKGFYPSDI AVEWESNGQP ENNYKTTPPV LDSDGSFFLY SKLTVDKSRW QQGNVFSCSV MHEALHNHYT QKSLSLSPG (Light chain) DIQMTQSPSS LSASVGDRVT ITCRSSETLV HSSGNTYLEW YQQKPGKAPK LLIYRVSNRF SGVPSRFSGS GSGTDFTLTI SSLQPEDFAT YYCFQGSFNP LTFGQGTKVE IKRTVAAPSV FIFPPSDEQL KSGTASVVCL LNNFYPREAK VQWKVDNALQ SGNSQESVTE QDSKDSTYSL SSTLTLSKAD YEKHKVYACE VTHQGLSSPV TKSFNRGEC (Disulfide bridge: H22-H96, H147-H203, H223-L219, H229-H'229, H232-H'232, H264-H324, H370-H428, H'22-H'96, H'147-H'203, H'223-L'219, H'264-H'324, H'370-H'428, L23-L93, L139-L199, L'23-L'93, L'139-L'199)

## Efficacy
  Antineoplastic, Anti-NaPi-IIb antibody

## Targets
  SLC34A2

## Pathways of the targets
  Parathyroid hormone synthesis, secretion and action (hsa04928)
  Mineral absorption (hsa04978)

The drug described above: Lifastuzumab (USAN)
KEGG drug D11237

## Classification
  Target-based classification of drugs > Transporters > Solute carrier family > SLC34 > SLC34A2

## Cross-references
  CAS: 1615697-16-9
  PubChem: 384585215
